multiple organisms: enzymatic reactions outside pathways, EC 1.3

Source: MetaCyc

Reactions:
- 4-methylbenzoyl-CoA + 2 ATP + 2 H2O + a reduced unknown electron carrier => 4-methylcyclohex-1,5-diene-1-carbonyl-CoA + 2 ADP + 2 phosphate + an oxidized unknown electron carrier + 2 H+ (EC 1.3.-.-; RXN-13782)
   enzyme: 4-methylbenzoyl-CoA reductase, gene not recorded (protein 4-methylbenzoyl-CoA reductase subunit D + 4-methylbenzoyl-CoA reductase subunit A + 4-methylbenzoyl-CoA reductase subunit B + 4-methylbenzoyl-CoA reductase subunit C)
   enzyme: enzyme [Magnetospirillum sp. pMbN1], encoded by mbrC, mbrB, mbrA, mbrD
- cholest-4-en-3-one + an oxidized unknown electron carrier => cholest-dien-3-one + a reduced unknown electron carrier (EC 1.3.99.4; RXN-12690)
   enzyme: cholest-4-en-3-one 1-dehydrogenase [Mycobacterium tuberculosis], encoded by kstD (Rv3537)
- isoquinoline + an oxidized unknown electron carrier + H2O => isoquinolin-2(1H)-one + a reduced unknown electron carrier (EC 1.3.99.16; 1.3.99.16-RXN)
   enzyme: isoquinoline 1-oxidoreductase [Brevundimonas diminuta], encoded by iorB (Q51698) + iorA (Q51697); cofactors: cytidylyl molybdenum cofactor, a [2Fe-2S] iron-sulfur cluster; inhibited by o-phenanthroline, p-hydroxymercuribenzoate, cyanide, arsenite
- 5,6-dihydrothymine + NAD+ <=> thymine + NADH + H+ (EC 1.3.1.1; RXN0-6565)
   enzyme: dihydropyrimidine dehydrogenase [Escherichia coli], encoded by preT (b2146) + preA (b2147); located in cytosol
- (7Z)-tetradecenoyl-CoA + an oxidized electron-transfer flavoprotein + H+ => (2E,7Z)-tetradecenoyl-CoA + a reduced electron-transfer flavoprotein (EC 1.3.8.8; RXN-17792)
   enzyme: acyl-CoA dehydrogenase [Escherichia coli], encoded by fadE (b0221); located in cytosol, inner membrane (sensu Gram-negative Bacteria)
- a uracil20 in tRNA + NAD(P)H + H+ => a 5,6-dihydrouracil20 in tRNA + NAD(P)+ (EC 1.3.1.91; RXN-12456)
   enzyme: tRNA-dihydrouridine20 synthase [Saccharomyces cerevisiae], encoded by DUS2 (YNR015W); cofactors: FAD
- 2 S-adenosyl-L-methionine + cytosyl-β-D-glucuronate + 2 reduced flavodoxin => cytosyl-α-L-arabinopyranose + CO2 + 2 5'-deoxyadenosine + 2 L-methionine + 2 oxidized flavodoxin + H+ (EC 1.3.98.-; RXN-15942)
   enzyme: cytosyl-β-D-glucuronate decarboxylase [Streptomyces griseochromogenes], encoded by blsE (Q841K9); cofactors: a [4Fe-4S] iron-sulfur cluster
- a decanoyl-HmqF protein + FAD + H+ => a 2,3-dehydro-decanoyl-HmqF + FADH2 (EC 1.3.8.-; RXN-13624)
   enzyme: decanoyl-[acp] 2-dehydrogenase, gene not recorded
- N-ethylmaleimide + NADPH + H+ => N-ethylsuccinimide + NADP+ (EC 1.3.1.-; RXN0-5101)
   enzyme: N-ethylmaleimide reductase [Escherichia coli], encoded by nemA (b1650); cofactors: FMN; inhibited by p-hydroxymercuribenzoate; located in cytosol
- a very-long-chain 2,3,4-saturated fatty acyl CoA + an oxidized electron-transfer flavoprotein + H+ => a very-long-chain trans-2,3-dehydroacyl-CoA + a reduced electron-transfer flavoprotein (EC 1.3.8.9; RXN-13451)
   enzyme: very-long-chain acyl-CoA dehydrogenase [Homo sapiens], encoded by ACADVL (P49748); cofactors: FAD
- 3,8-divinyl protochlorophyllide a + 2 reduced ferredoxin [iron-sulfur] cluster + 2 H+ => protochlorophyllide a + 2 oxidized ferredoxin [iron-sulfur] cluster (EC 1.3.7.13; RXN-17486)
   enzyme: divinyl protochlorophyllide a 8-vinyl-reductase (ferredoxin) [Synechocystis sp. PCC 6803], encoded by bciB (P74473); cofactors: FAD, a [4Fe-4S] iron-sulfur cluster
- a long-chain 2,3,4-saturated fatty acyl CoA + an oxidized electron-transfer flavoprotein + H+ => a long-chain trans-2,3-dehydroacyl-CoA + a reduced electron-transfer flavoprotein (EC 1.3.8.8; LONG-CHAIN-ACYL-COA-DEHYDROGENASE-RXN)
   enzyme: long-chain-acyl-CoA dehydrogenase [Homo sapiens], encoded by ACADL (P28330); cofactors: FAD; located in mitochondrion
- propane-1,2,3-tricarboxylate + FAD + H+ => cis-aconitate + FADH2 (EC 1.3.8.M1; RXN-20071)
   enzyme: propane-1,2,3-tricarboxylate dehydrogenase [Salmonella enterica], encoded by tcuA (STM0691); cofactors: FAD
- a trans-Δ2-meromycolyl-[acp] + NADH + H+ => a meromycolyl-[acp] + NAD+ (EC 1.3.1.118; RXN-18468)
   enzyme: trans-delta2-mycolyl-[acp]:NADH+ 2-oxidoreductase [Mycobacterium tuberculosis], encoded by inhA (Rv1484)
- crotonyl-CoA + NADPH + H+ => butanoyl-CoA + NADP+ (EC 1.3.1.86; RXN-11726)
   enzyme: crotonyl-CoA reductase [Cereibacter sphaeroides], encoded by ccr (RHOS4_25750)
- a [cypemycin] C-terminal L-Cys-L-Leu-L-Val-L-Cys + H+ + an oxidized unknown electron carrier => a C-terminal C3.19,S21-[cyclocypemycin]-L-Ala-L-Leu-L-valinamide + CO2 + hydrogen sulfide + a reduced unknown electron carrier (EC 1.3.99.36; RXN-15241)
   enzyme: cypemycin cysteine dehydrogenase [Streptomyces sp. OH-4156], encoded by cypD (E5KIB9)
- (6E)-8-oxogeranial + NADPH + H+ => (R)-8-oxocitronellyl enol + NADP+ (EC 1.3.1.123; RXN-20749)
   enzyme: 7-epi-iridoid synthase, gene not recorded
   enzyme: 7-epi-iridoid synthase [Antirrhinum majus], encoded by ISY
- 3,8-divinyl chlorophyll a + 2 reduced ferredoxin [iron-sulfur] cluster + 2 H+ => chlorophyll a + 2 oxidized ferredoxin [iron-sulfur] cluster (EC 1.3.7.13; RXN-17494)
   enzyme: divinyl chlorophyll a 8-vinyl-reductase (ferredoxin) [Synechocystis sp. PCC 6803], encoded by bciB (P74473); cofactors: FAD, a [4Fe-4S] iron-sulfur cluster
- a carotenoid β-end group + 2 oxidized unknown electron carrier => a carotenoid χ-end group + 2 reduced unknown electron carrier (EC 1.3.99.40; RXN-19144)
   enzyme: carotenoid χ-ring synthase [Candidatus Thiodictyon syntrophicum str. Cad16], encoded by crtU (G3G009)
   enzyme: carotenoid χ-ring synthase [Synechococcus sp. PCC 7002], encoded by cruE (A5A547)
- a short-chain 2,3,4-saturated fatty acyl CoA + an oxidized electron-transfer flavoprotein + H+ => a short-chain trans-2,3-dehydroacyl-CoA + a reduced electron-transfer flavoprotein (EC 1.3.8.1; RXN-13449)
   enzyme: short-chain acyl-CoA dehydrogenase, gene not recorded (protein short-chain acyl-CoA dehydrogenase monomer); cofactors: FAD
   enzyme: short-chain acyl-CoA dehydrogenase [Homo sapiens], encoded by ACADS (P16219); cofactors: FAD; located in mitochondrion
- glutaryl-CoA + an oxidized electron-transfer flavoprotein + 2 H+ => crotonyl-CoA + CO2 + a reduced electron-transfer flavoprotein (EC 1.3.8.6; GLUTARYL-COA-DEHYDROGENASE-RXN)
   enzyme: glutaryl-CoA dehydrogenase [Pseudomonas putida], encoded by gcdH (Q88RH2); located in cytosol
   enzyme: glutaryl-CoA dehydrogenase, gene not recorded (protein glutaryl-CoA dehydrogenase subunit); cofactors: FAD
- 9,9'-di-cis-ζ-carotene + 2 electron-transfer quinone => prolycopene + 2 electron-transfer quinol (EC 1.3.5.6; RXN-12242)
   enzyme: 9,9'-di-cis-ζ-carotene desaturase, gene not recorded
   enzyme: 9,9′-dicis-ζ-carotene desaturase [Nostoc sp. PCC 7120], encoded by crtQ (all2382)
   enzyme: 9,9'-di-cis-ζ-carotene desaturase [Arabidopsis thaliana], encoded by ZDS (At3g04870)
   enzyme: 9,9'-di-cis-zeta-carotene desaturase [Zea mays], encoded by ZDS
- geranylgeranyl diphosphate + 3 NADPH + 3 H+ => phytyl diphosphate + 3 NADP+ (EC 1.3.1.83; RXN-10625)
   enzyme: geranylgeranyl diphosphate reductase [Nicotiana tabacum], encoded by chlP (Q9ZS34); located in chloroplast membrane
   enzyme: Geranylgeranyl diphosphate reductase, chloroplastic [Arabidopsis thaliana], encoded by CHLP (At1g74470); located in chloroplast
- (2E,4Z)-deca-2,4-dienoyl-CoA + NADPH + H+ => (2E)-dec-2-enoyl-CoA + NADP+ (EC 1.3.1.34; DIENOYLCOAREDUCT-RXN)
   enzyme: 2,4-dienoyl-CoA reductase [Escherichia coli], encoded by fadH (b3081); cofactors: a [4Fe-4S] iron-sulfur cluster, FMN, FAD; inhibited by (2E,4Z)-deca-2,4-dienoyl-CoA (competitive), NADH (noncompetitive), p-chloromercuribenzoate; located in cytosol
- geranylgeranyl chlorophyll a + 3 NADPH + 3 H+ => chlorophyll a + 3 NADP+ (EC 1.3.1.83; RXN-17428)
   enzyme: Geranylgeranyl diphosphate reductase, chloroplastic [Arabidopsis thaliana], encoded by CHLP (At1g74470); located in chloroplast
- 15-cis-phytoene + 5 oxidized unknown electron carrier => all-trans-3,4-didehydrolycopene + 5 reduced unknown electron carrier (EC 1.3.99.30; RXN-12413)
   enzyme: phytoene desaturase (3,4-didehydrolycopene-forming) [Neurospora crassa], encoded by al-1 (NCU00552)
- 15-cis-phytoene + 2 oxidized unknown electron carrier => all-trans-ζ-carotene + 2 reduced unknown electron carrier (EC 1.3.99.29; RXN-12410)
   enzyme: phytoene desaturase (ζ-carotene-forming) [Myxococcus xanthus], encoded by crtIa (P54979)
   enzyme: Phytoene desaturase [Neurospora crassa], encoded by al-1 (NCU00552)
   enzyme: phytoene desaturase (zeta-carotene-forming) [Rubrivivax gelatinosus], encoded by crtI (Q9JP98)
- a ubiquinone [out] + (S)-dihydroorotate => an ubiquinol [out] + orotate (EC 1.3.5.2; RXN0-6491)
   enzyme: dihydroorotate dehydrogenase [Escherichia coli], encoded by pyrD (b0945); cofactors: FMN; inhibited by orotate (competitive); located in cytosol, inner membrane (sensu Gram-negative Bacteria)
- 15-cis-phytoene + 3 oxidized unknown electron carrier => all-trans neurosporene + 3 reduced unknown electron carrier (EC 1.3.99.28; RXN-12247)
   enzyme: phytoene desaturase (neurosporene-forming) [Rhodobacter capsulatus], encoded by crtI (RCAP_rcc00679); cofactors: FAD; inhibited by diphenylamine
   enzyme: Phytoene desaturase [Neurospora crassa], encoded by al-1 (NCU00552)
   enzyme: phytoene desaturase (neurosporene-forming) [Rubrivivax gelatinosus], encoded by crtI (Q9JP98)
- a (2E)-2-enoyl-CoA + NADPH + H+ => a 2,3,4-saturated fatty acyl CoA + NADP+ (EC 1.3.1.38; TRANSENOYLCOARED-RXN)
   enzyme: trans-2-enoyl-CoA reductase, gene not recorded (protein trans-2-enoyl-CoA reductase (NADPH)); inhibited by a 2,3,4-saturated fatty acyl CoA (competitive), 5,5'-dithio-bis-2-nitrobenzoate, N-ethylmaleimide, p-hydroxymercuribenzoate, NADP+ (competitive)
- 15-cis-4,4'-diapophytoene + 3 FAD + 3 H+ <=> all-trans-4,4'-diaponeurosporene + 3 FADH2 (EC 1.3.8.o; RXN-15614)
   enzyme: 4,4'-diapophytoene desaturase (4,4'-diaponeurosporene-forming) [Staphylococcus aureus], encoded by crtN (NWMN_2461)
   enzyme: 4,4'-diapophytoene desaturase (4,4'-diapolycopene-forming) [Methylomonas sp. 16a], encoded by crtN (Q4VKV1)
- an anthocyanidin with a 3-hydroxy group + 2 NADPH + H+ => a (2S,3S)-flavan-3-ol + 2 NADP+ (EC 1.3.1.112; RXN-17717)
   enzyme: anthocyanidin reductase [(2S,3S-flavan-3-ol-forming] [Vitis vinifera], encoded by ANS (Q7PCC4)
- all-trans-retinol + a reduced unknown electron carrier => all-trans-13,14-dihydroretinol + an oxidized unknown electron carrier (EC 1.3.99.23; 1.3.99.23-RXN)
   enzyme: all-trans-retinol 13,14-reductase [Mus musculus], encoded by Retsat (Q64FW2); located in endoplasmic reticulum membrane
- 4 H+ + 15-cis-4,4'-diapophytoene + 4 FAD <=> all-trans-4,4'-diapolycopene + 4 FADH2 (EC 1.3.8.2; RXN-12224)
   enzyme: 4,4'-diapophytoene desaturase [Methylomonas sp. 16a], encoded by crtN (Q4VKV1)
- all-trans neurosporene + an electron-transfer quinone => all-trans-lycopene + an electron-transfer quinol (EC 1.3.5.6; RXN-19141)
   enzyme: neurosporene desaturase [Nostoc sp. PCC 7120], encoded by crtQ (all2382)
- (S)-dihydroorotate + a menaquinone [out] => orotate + a menaquinol [out] (EC 1.3.5.2; RXN0-6554)
   enzyme: dihydroorotate dehydrogenase (MQ) [Escherichia coli], encoded by pyrD (b0945); located in cytosol, inner membrane (sensu Gram-negative Bacteria)
- geranylgeranyl bacteriochlorophyllide a + 3 NADPH + 3 H+ => bacteriochlorophyll a + 3 NADP+ (EC 1.3.1.111; RXN-17426)
   enzyme: Geranylgeranyl-bacteriochlorophyllide a reductase [Rhodobacter capsulatus], encoded by bchP (RCAP_rcc00673)
- 15-cis-phytoene + 4 oxidized unknown electron carrier => all-trans-lycopene + 4 reduced unknown electron carrier (EC 1.3.99.31; RXN-12414)
   enzyme: phytoene desaturase (lycopene-forming) [Pantoea ananatis], encoded by crtI (P21685); cofactors: FAD
   enzyme: phytoene desaturase (lycopene-forming) [Streptomyces griseus], encoded by crtI (P54981)
   enzyme: Phytoene desaturase [Neurospora crassa], encoded by al-1 (NCU00552)
   enzyme: phytoene desaturase (lycopene-forming) [Rubrivivax gelatinosus], encoded by crtI (Q9JP98)
- all-trans-ζ-carotene + 2 oxidized unknown electron carrier => all-trans-lycopene + 2 reduced unknown electron carrier (EC 1.3.99.26; RXN-12411)
   enzyme: all-trans-ζ-carotene desaturase [Myxococcus xanthus], encoded by crtIb (Q02861)
   enzyme: Phytoene desaturase [Neurospora crassa], encoded by al-1 (NCU00552)
   enzyme: all-trans-zeta-carotene desaturase [Rubrivivax gelatinosus], encoded by crtI (Q9JP98)
- androst-4-ene-3,17-dione + NADPH + H+ => 5-β-androstane-3,17-dione + NADP+ (EC 1.3.1.-; RXN-16513)
   enzyme: androstane-3,17-dione 3-oxo-Δ4,5-steroid 5β-reductase [Arabidopsis thaliana], encoded by VEP1 (At4g24220)
- 19E-geissoschizine + NADPH + H+ => (16R,19E)-isositsirikine + NADP+ (EC 1.3.1.36; RXN-19981)
   enzyme: 19E-geissoschizine reductase [Catharanthus roseus], encoded by GS1 (Caros006689)
- geranylgeranyl bacteriochlorophyllide b + 3 NADPH + 3 H+ => bacteriochlorophyll b + 3 NADP+ (EC 1.3.1.111; RXN-17483)
   enzyme: geranylgeranyl-bacteriochlorophyll b reductase [Blastochloris viridis], encoded by bchP (A0A0H5B846)
- Fe-coproporphyrin III + 2 hydrogen peroxide + 2 H+ => protoheme + 2 CO2 + 4 H2O (EC 1.3.98.5; RXN-17519)
   enzyme: coproheme III oxidative decarboxylase [Bacillus subtilis], encoded by hemQ (BSU37670)
- geranylgeranyl bacteriopheophytin + 3 NADPH + 3 H+ => bacteriopheophytin a + 3 NADP+ (EC 1.3.1.111; RXN-17427)
   enzyme: Geranylgeranyl-bacteriochlorophyllide a reductase [Rhodobacter capsulatus], encoded by bchP (RCAP_rcc00673)
   enzyme: Geranylgeranyl-bacteriopheophytin reductase [Rhodospirillum rubrum], encoded by bchP (Rru_A0629)
- 15-cis-phytoene + 2 plastoquinone => 9,15,9'-tri-cis-ζ-carotene + 2 plastoquinol (EC 1.3.5.5; RXN-11355)
   enzyme: phytoene desaturase [Arabidopsis thaliana], encoded by PDS (At4g14210)
   enzyme: 15-cis phytoene desaturase [Synechococcus elongatus], encoded by crtP (Synpcc7942_1983)
- (5Z)-dodecenoyl-CoA + an oxidized electron-transfer flavoprotein + H+ => (2E,5Z)-dodecenoyl-CoA + a reduced electron-transfer flavoprotein (EC 1.3.8.7; RXN-17796)
   enzyme: acyl-CoA dehydrogenase [Escherichia coli], encoded by fadE (b0221); located in cytosol, inner membrane (sensu Gram-negative Bacteria)
- (1R,2S)-3,4,5-trichlorocyclohexa-3,5-diene-1,2-diol + NAD+ => 3,4,5-trichlorocatechol + NADH + 2 H+ (EC 1.3.1.119; RXN-9882)
   enzyme: 1,2,3-trichlorobenzene dihydrodiol dehydrogenase [Cupriavidus sp. PS12], encoded by tecB (O69264)
- (4-octanoyl-5-oxo-2H-furan-3-yl)methyl phosphate + NADPH + H+ => [(3S)-4-octanoyl-5-oxooxolan-3-yl]methyl phosphate + NADP+ (EC 1.3.1.113; RXN1UA-50)
   enzyme: [4-alkanoyl-5-oxo-2H-furan-3-yl]methyl phosphate reductase [Streptomyces coelicolor], encoded by scbC (Q9RKS7)
- a uracil47 in tRNA + NAD(P)H + H+ => a 5,6-dihydrouracil47 in tRNA + NAD(P)+ (EC 1.3.1.89; RXN-12457)
   enzyme: tRNA-dihydrouridine47 synthase [Saccharomyces cerevisiae], encoded by DUS3 (YLR401C)
- 12α-hydroxy-3-oxocholan-24-oyl-CoA + NAD+ <=> 12α-hydroxy-3-oxochol-4-en-24-oyl-CoA + NADH + H+ (EC 1.3.1.114; BADEL4OXRED-RXN)
   enzyme: 12α-hydroxy-3-oxochol-4-en-24-oyl-CoA 4-reductase [Clostridium scindens], encoded by baiN (CLOSCI_00523)
- chlorophyll c2 + 2 reduced ferredoxin [iron-sulfur] cluster + 2 H+ => chlorophyll c1 + 2 oxidized ferredoxin [iron-sulfur] cluster (EC 1.3.7.13; RXN-17488)
   enzyme: chlorophyll c2 8-vinyl-reductase [Synechocystis sp. PCC 6803], encoded by bciB (P74473); cofactors: FAD, an oxidized unknown electron carrier
- 4-(hydroxymethyl)-3-(5-methylhexanoyl)-5H-furan-2-one + NADH + H+ => 6-dehydro-virginiae butanolide A + NAD+ (EC 1.3.1.M14; RXN-18646)
   enzyme: 4-(hydroxymethyl)-3-(5-methylhexanoyl)-5H-furan-2-one reductase [Streptomyces virginiae], encoded by barS2 (Q9LBV2)
- a uracil20a in tRNA + NAD(P)H + H+ => a 5,6-dihydrouracil20a in tRNA + NAD(P)+ (EC 1.3.1.90; RXN-12475)
   enzyme: tRNA-dihydrouridine20a synthase [Saccharomyces cerevisiae], encoded by DUS4 (YLR405W)
- a uracil16 in tRNA + NAD(P)H + H+ => a 5,6-dihydrouracil16 in tRNA + NAD(P)+ (EC 1.3.1.88; RXN-12454)
   enzyme: tRNA-dihydrouridine16 synthase [Saccharomyces cerevisiae], encoded by DUS1 (YML080W); cofactors: FAD
- unsaturated archaetidylglycerol + 16 reduced ferredoxin [iron-sulfur] cluster + 16 H+ => saturated archaetidylglycerol + 16 oxidized ferredoxin [iron-sulfur] cluster (EC 1.3.7.11; RXN-16518)
   enzyme: archaetidylglycerol reductase [Methanosarcina acetivorans], encoded by MA_1484
- 5,6-dihydrouracil + NAD+ <=> uracil + NADH + H+ (EC 1.3.1.1; DIHYDROURACIL-DEHYDROGENASE-NAD+-RXN)
   enzyme: dihydropyrimidine dehydrogenase [Escherichia coli], encoded by preT (b2146) + preA (b2147); located in cytosol
- 3-oxochol-4,6-dien-24-oyl-CoA + NADH + H+ => 3-oxochol-4-en-24-oyl-CoA + NAD+ (EC 1.3.1.114; RXN-17402)
   enzyme: 3-oxochol-4,6-dien-24-oyl-CoA 6-reductase [Clostridium scindens], encoded by baiN (CLOSCI_00523)
- protochlorophyllide a + NADPH + H+ + hν => chlorophyllide a + NADP+ (EC 1.3.1.33; RXN1F-10)
   enzyme: protochlorophyllide oxidoreductase [Arabidopsis thaliana], encoded by PORC (At1g03630)
   enzyme: protochlorophyllide oxidoreductase, gene not recorded (protein protochlorophyllide oxidoreductase B)
   enzyme: protochlorophyllide reductase [Arabidopsis thaliana], encoded by PORA, PORB
- an enone + NADPH + H+ => a ketone + NADP+ (EC 1.3.1.-; RXN-12267)
   enzyme: enone reductase [Arabidopsis thaliana], encoded by VEP1 (At4g24220)
- a medium-chain 2,3,4-saturated fatty acyl CoA + an oxidized electron-transfer flavoprotein + H+ => a medium-chain trans-2,3-dehydroacyl-CoA + a reduced electron-transfer flavoprotein (EC 1.3.8.7; RXN-11734)
   enzyme: medium-chain acyl-CoA dehydrogenase [Homo sapiens], encoded by ACADM (P11310); cofactors: FAD; located in mitochondrion
- cis-vaccenoyl-CoA + an oxidized electron-transfer flavoprotein + H+ => (2E,11Z)-octadecenoyl-CoA + a reduced electron-transfer flavoprotein (EC 1.3.8.8; RXN-17784)
   enzyme: acyl-CoA dehydrogenase [Escherichia coli], encoded by fadE (b0221); located in cytosol, inner membrane (sensu Gram-negative Bacteria)
- an alk-2-enal + NAD(P)H + H+ => a 1-alkanal + NAD(P)+ (EC 1.3.1.74; RXN-11696)
   enzyme: 2-alkenal reductase [Arabidopsis thaliana], encoded by P1 (At5g16970)
- a 3-oxo-Δ4-steroid + NADPH + H+ => a 3-oxo-5-α-steroid + NADP+ (EC 1.3.1.22; 1.3.99.5-RXN)
   enzyme: a 3-oxo-Δ4-steroid 5α-reductase [Homo sapiens], encoded by SRD5A1 (P18405), SRD5A2 (P31213); located in membrane
- β-zeacarotene + an electron-transfer quinone => γ-carotene + an electron-transfer quinol (EC 1.3.5.6; RXN-19142)
   enzyme: β-zeacarotene desaturase [Nostoc sp. PCC 7120], encoded by crtQ (all2382)
- protochlorophyllide a + 2 reduced ferredoxin [iron-sulfur] cluster + 2 ATP + 2 H2O => chlorophyllide a + 2 oxidized ferredoxin [iron-sulfur] cluster + 2 ADP + 2 phosphate (EC 1.3.7.7; RXN-11902)
   enzyme: ferredoxin:protochlorophyllide reductase [Blastochloris viridis], encoded by bchL (A0A182CZ54) + bchN (A0A0H5BDF8) + bchB (A0A0H5B838)
   enzyme: light-independent protochlorophyllide reductase [Rhodobacter capsulatus], encoded by bchL (P0CY53) + bchN (RCAP_rcc00665) + bchB (RCAP_rcc00664); cofactors: a [4Fe-4S] iron-sulfur cluster
   enzyme: light-independent protochlorophyllide oxidoreductase [Chlamydomonas reinhardtii], encoded by chlB (P36437) + chlN (P29683) + chlL (Q00469)
- 19E-geissoschizine + NADPH + H+ => (16R,19Z)-isositsirikine + NADP+ (EC 1.3.1.36; RXN-19982)
   enzyme: 19E-geissoschizine reductase [Catharanthus roseus], encoded by GS1 (Caros006689)
- 3,8-divinyl protochlorophyllide a + NADPH + H+ => protochlorophyllide a + NADP+ (EC 1.3.1.75; RXN1F-72)
   enzyme: 3,8-divinyl protochlorophyllide a 8-vinyl-reductase (NADPH) [Chlorobaculum tepidum], encoded by bciA (Q8KDI7); cofactors: Mg2+
   enzyme: 3,8-divinyl protochlorophyllide 8-vinyl reductase [Arabidopsis thaliana], encoded by DVR (At5g18660)
- (1R,6S)-dihydroxycyclohexa-2,4-diene-1,4-dicarboxylate + H2O + NAD+ => H+ + protocatechuate + NADH + hydrogencarbonate (EC 1.3.1.53; DCDPC-RXN)
   enzyme: DCD dehydrogenase, gene not recorded (protein DCD dehydrogenase subunit); activated by Fe2+ (allosteric)
- cortisone + NADPH + H+ => 4,5α-dihydrocortisone + NADP+ (EC 1.3.1.22; CORTISONE-ALPHA-REDUCTASE-RXN)
   enzyme: cortisone 5α-reductase [Homo sapiens], encoded by SRD5A2 (P31213), SRD5A1 (P18405); located in membrane
- [4-(6-methyloctanoyl)-5-oxo-2H-furan-3-yl]methyl phosphate + NADPH + H+ => [(3S)-4-(6-methyloctanoyl)-5-oxooxolan-3-yl]methyl phosphate + NADP+ (EC 1.3.1.113; RXN1UA-51)
   enzyme: [4-alkanoyl-5-oxo-2H-furan-3-yl]methyl phosphate reductase [Streptomyces coelicolor], encoded by scbC (Q9RKS7)
- urocanate + a reduced unknown electron carrier => 3-(1H-imidazol-4-yl)propanoate + an oxidized unknown electron carrier (EC 1.3.99.33; RXN-14236)
   enzyme: urocanate reductase [Shewanella oneidensis], encoded by urdA (SO_4620); cofactors: FAD, FMN
- (S)-cheilanthifoline + 2 oxygen + H+ => dehydrocheilanthifoline + 2 hydrogen peroxide (EC 1.3.3.8; RXN-20169)
   enzyme: (S)-cheilanthifoline oxidase, gene not recorded (protein (S)-canadine oxidase); cofactors: FAD
   enzyme: tetrahydroberberine oxidase [Coptis japonica], encoded by THBO
- 12α-hydroxy-3-oxochol-4,6-dien-24-oyl-CoA + NADH + H+ => 12α-hydroxy-3-oxochol-4-en-24-oyl-CoA + NAD+ (EC 1.3.1.114; BADEL6OXRED-RXN)
   enzyme: 12α-hydroxy-3-oxochol-4,6-dien-24-oyl-CoA 6-reductase [Clostridium scindens], encoded by baiN (CLOSCI_00523); cofactors: FAD
- 4-hydroxybutanoyl-CoA + oxygen => 4-hydroxycrotonyl-CoA + hydrogen peroxide (EC 1.3.3.6; RXN-18383)
   enzyme: 4-hydroxybutanoyl-CoA oxidase [Arabidopsis thaliana], encoded by ACX4 (At3g51840)
- (1R,2R)-cyclohexa-3,5-diene-1,2-diol + NADP+ <=> catechol + NADPH + H+ (EC 1.3.1.20; 1.3.1.20-RXN)
   enzyme: Aldo-keto reductase family 1 member C1 [Homo sapiens], encoded by AKR1C1 (Q04828); located in cytoplasm
   enzyme: Aldo-keto reductase family 1 member C3 [Homo sapiens], encoded by AKR1C3 (P42330)
   enzyme: trans-1,2-dihydrobenzene-1,2-diol dehydrogenase [Homo sapiens], encoded by AKR1C2 (P52895)
   enzyme: Aldo-keto reductase family 1 member C4 [Homo sapiens], encoded by AKR1C4 (P17516); located in cytoplasm
- a uracil20b in tRNA + NAD(P)H + H+ => a 5,6-dihydrouracil20b in tRNA + NAD(P)+ (EC 1.3.1.90; RXN-12476)
   enzyme: tRNA-dihydrouridine20b synthase [Saccharomyces cerevisiae], encoded by DUS4 (YLR405W)
- a uracil17 in tRNA + NAD(P)H + H+ => a 5,6-dihydrouracil17 in tRNA + NAD(P)+ (EC 1.3.1.88; RXN-12455)
   enzyme: tRNA-dihydrouridine17 synthase [Saccharomyces cerevisiae], encoded by DUS1 (YML080W); cofactors: FAD
- 3-oxo-4-pregnene-20-carboxyl-CoA + an oxidized unknown electron carrier => 3-oxo-23,24-bisnorchol-1,4-dien-22-yl-CoA + a reduced unknown electron carrier (EC 1.3.99.4; RXN-12741)
   enzyme: 3-oxo-23,24-bisnorchol-4-en-22-CoA 1-dehydrogenase [Mycobacterium tuberculosis], encoded by kstD (Rv3537)
- palmitoleoyl-CoA + an oxidized electron-transfer flavoprotein + H+ => (2E,9Z)-hexadecenoyl-CoA + a reduced electron-transfer flavoprotein (EC 1.3.8.8; RXN-17788)
   enzyme: acyl-CoA dehydrogenase [Escherichia coli], encoded by fadE (b0221); located in cytosol, inner membrane (sensu Gram-negative Bacteria)
- 3-oxocholan-24-oyl-CoA + NAD+ <=> 3-oxochol-4-en-24-oyl-CoA + NADH + H+ (EC 1.3.1.114; RXN-17403)
   enzyme: 3-oxochol-4-en-24-oyl-CoA 4-reductase [Clostridium scindens], encoded by baiN (CLOSCI_00523)
- 4-bromo-2,3-dihydrodiol-diphenyl ether + NAD+ <=> 4-bromo-2,3-dihydroxydiphenyl ether + NADH + H+ (EC 1.3.1.56; RXN-17342)
   enzyme: 4-bromo-cis-3-phenoxycyclohexa-3,5-diene-1,2-diol dehydrogenase [Cupriavidus sp. WS], encoded by bphB (A0A097SRI2)
- a carotenoid β-end group + 2 oxidized unknown electron carrier => a carotenoid φ-end group + 2 reduced unknown electron carrier (EC 1.3.99.39; RXN-19143)
   enzyme: carotene β-ring desaturase [Streptomyces griseus], encoded by crtU (Q9EXK7); cofactors: FAD
   enzyme: carotenoid β-ring desaturase [Chlorobaculum tepidum], encoded by crtU (CT0323)
- cholest-4-en-3-one + NADPH + H+ => coprostanone + NADP+ (EC 1.3.1.22; CHOLESTENONE-5-ALPHA-REDUCTASE-RXN)
   enzyme: cholest-4-en-3-one 5α-reductase [Homo sapiens], encoded by SRD5A1 (P18405), SRD5A2 (P31213); located in membrane
- an anthocyanidin with a 3-hydroxy group + 2 NADPH + H+ => a (2S,3R)-flavan-3-ol + 2 NADP+ (EC 1.3.1.112; RXN-17716)
   enzyme: anthocyanidin reductase [(2S,3R)-flavan-3-ol-forming] [Vitis vinifera], encoded by ANS (Q7PCC4)
- L-gulono-1,4-lactone + 4 oxidized c-type cytochrome <=> L-dehydro-ascorbate + 4 reduced c-type cytochrome + 4 H+ (EC 1.3.2; RXN4FS-11)
   enzyme: L-gulono-1,4-lactone dehydrogenase, gene not recorded
- a (2E)-docos-2-enoyl-[acp] + NADH + H+ => a behenoyl-[acp] + NAD+ (EC 1.3.1.9; RXN1G-488)
   enzyme: trans-docos-2-enoyl-[acyl-carrier protein] reductase [Mycobacterium tuberculosis], encoded by fas (P95029)
